EC 2.3.1.157: glucosamine-1-phosphate N-acetyltransferase (BRENDA) (part 2 of 6)
Reaction: acetyl-CoA + alpha-D-glucosamine 1-phosphate = CoA + N-acetyl-alpha-D-glucosamine 1-phosphate

Activators (+):
- MtGlmU has acetyltransferase activity in the absence of reducing agent and in the presence of a thiolreactive reagent (N-ethylmaleimide); Mycobacterium tuberculosis [Zhang 2009]
- the enzyme is regulated by PknB via phosphorylation at Thr418 causing downregulation of acetyltransferase; Mycobacterium tuberculosis [Jagtap 2012]
- 2-mercaptoethanol (presence required); Yersinia pestis [Patin 2015]

Inhibitors (-):
- high throughput inhibitor screening for inhibition of the acetyltransferase domain of GlmU by a arylsulfonamide series; Escherichia coli, Haemophilus influenzae, Staphylococcus aureus, Streptococcus pneumoniae [Green 2012]
- high-throughput screen identifies small molecule inhibitors targeting acetyltransferase activity of Mycobacterium tuberculosis GlmU, molecular docking studies, overview; Mycobacterium tuberculosis [Rani 2015]
- inhibitor design from enzyme structure, analysis of antimicrobial compounds mediating their growth inhibitory effects specifically via GlmU, antimicrobial properties of sulfonamide inhibitors of GlmU acetyl transferase, overview; Escherichia coli, Haemophilus influenzae, Staphylococcus aureus, Streptococcus pneumoniae [Buurman 2011]
- inhibitor synthesis and inhibition potencies, MIC values, overview; Haemophilus influenzae [Stokes 2012]
- inhibitor synthesis and inhibition potencies, MIC values, overview; inhibitor synthesis and inhibition potencies, overview; Streptococcus pneumoniae [Stokes 2012]
- inhibitor synthesis and inhibition potencies, overview; Escherichia coli [Stokes 2012]
- inhibitor synthesis, detailed overview. No inhibition of GlmU by methyl 2-amino-2-deoxyl-alpha-D-glucopyranoside 6-phosphate, methyl 2-amino-2-deoxyl-beta-D-glucopyranoside 6-phosphate, and 2-azido-2-deoxy-alpha-D-glucopyranosyl phosphate even at high concentrations; Mycobacterium tuberculosis [Li 2011]
- ligand- and structure-guided screening of a compound library for inhibitors selective for the enzyme's acetyltransferase activity, molecular docking and quantitative two- and three-dimensional structure-activity relationship modelling,, structure-function analysis, overview; Escherichia coli [Mehra 2014]
- ligand- and structure-guided screening of a compound library for inhibitors selective for the enzyme's acetyltransferase activity, quantitative two- and three-dimensional structure-activity relationship modelling, overview. Analysis of cytotoxicity of the inhibitors; Escherichia coli [Sharma 2015]
- modelling of competitive and uncompetitive inhibition of Rxn-1 by substrates/products, overview; Mycobacterium tuberculosis [Singh 2012]
- residues Tyr311, Lys337 and Lys340 plus C-terminal 11-residue region of the ST0452 protein enhance its GalN-1-P AcTase activity and suppress its GlcN-1-P AcTase activity, this function might be lost in bacterial enzymes; Sulfurisphaera tokodaii [Zhang 2015]
- (1R,2R)-2-[[2,4-dimethoxy-5-(1,2,3,4-tetrahydroquinolin-2-ylsulfonyl)phenyl]carbamoyl]-3-methylcyclopropanecarboxylic acid; Escherichia coli, Haemophilus influenzae, Streptococcus pneumoniae [Stokes 2012]
- (1R,2R)-2-[[4-hydroxy-2-methoxy-5-(1,2,3,4-tetrahydroquinolin-2-ylsulfonyl)phenyl]carbamoyl]-3-methylcyclopropanecarboxylic acid; Escherichia coli, Haemophilus influenzae, Streptococcus pneumoniae [Stokes 2012]
- (1R,2R)-2-[[5-(acridin-10(9H)-ylsulfonyl)-2,4-dimethoxyphenyl]carbamoyl]-3-methylcyclopropanecarboxylic acid; Escherichia coli, Haemophilus influenzae, Streptococcus pneumoniae [Stokes 2012]
- (1R,2R)-2-[[5-(acridin-10(9H)-ylsulfonyl)-4-hydroxy-2-methoxyphenyl]carbamoyl]-3-methylcyclopropanecarboxylic acid; Escherichia coli, Haemophilus influenzae, Streptococcus pneumoniae [Stokes 2012]
- (2E)-4-([2,4-dimethoxy-5-[(2-methyl-3,4-dihydroquinolin-1(2H)-yl)sulfonyl]phenyl]amino)-4-oxobut-2-enoic acid; Escherichia coli, Haemophilus influenzae, Staphylococcus aureus, Streptococcus pneumoniae [Green 2012]
- (2E)-4-[[2,4-dimethoxy-5-(10H-phenoxazin-10-ylsulfonyl)phenyl]amino]-4-oxobut-2-enoic acid; Escherichia coli [Mehra 2014]
- (4Z)-4-(4-benzyloxybenzylidene)-2-(naphthalen-2-yl)-1,3-oxazol-5(4H)-one (a oxazolidine derivative that specifically inhibits GlmU. Administration to infected mice results in significant decrease in the bacillary load); Mycobacterium tuberculosis [Soni 2015]
- (5-[(E)-[(2,5-dimethylphenyl)imino]methyl]furan-2-yl)(hydroxy)oxoammonium; Haemophilus influenzae [Sharma 2016b]
- (5-[(E)-[(2,5-dimethylphenyl)imino]methyl]furan-2-yl)(hydroxy)oxoammonium (0.1 mM, 93.82% inhibition, competitive inhibition versus acetyl-CoA, uncompetitive inhibition versus glucose 1-phosphate); Escherichia coli [Sharma 2016b]
- (5E)-1-(3,5-dimethylphenyl)-5-(furan-2-ylmethylidene)pyrimidine-2,4,6(1H,3H,5H)-trione (uncompetitive versus acetyl-CoA and alpha-D-glucosamine 1-phosphate, inhibits GlmU enzyme acetyltransferase activity); Mycobacterium tuberculosis [Rani 2015]
- (5Z)-2-imino-5-[(2E)-3-(5-nitrofuran-2-yl)prop-2-en-1-ylidene]-1,3-thiazolidin-4-one (competitive versus acetyl-CoA, uncompetitive versus alpha-D-glucosamine 1-phosphate, specificly inhibits GlmU acetyltransferase activity and also exhibits whole cell activity against drug susceptible as well as drug resistant Mycobacterium tuberculosis. The compound also exhibits increased anti-tuberculois activity when tested in combination with rifampicin, isoniazid and ethambutol, but is cytotoxxic for the eukaryotic cell line; specific inhibition of acetyltransferase activity, competitive with respect to acetyl-CoA. Compound also exhibits whole cell activity against drug susceptible as well as drug resistant Mycobacterium tuberculosis and increased anti-TB activity when tested in combination with rifampicin, isoniazid and ethambutol. Compound is cytotoxic to eukaryotic cell line); Mycobacterium tuberculosis [Rani 2015]
- (5Z)-5-(furan-3-ylmethylidene)-1-(4-methoxyphenyl)-2-thioxodihydropyrimidine-4,6(1H,5H)-dione (uncompetitive versus acetyl-CoA and alpha-D-glucosamine 1-phosphate, inhibits GlmU enzyme acetyltransferase activity); Mycobacterium tuberculosis [Rani 2015]
- (E)-N-(2,5-dimethylphenyl)-1-(5-nitrofuran-2-yl)methanimine; Haemophilus influenzae [Sharma 2015]
- (E)-N-(2,5-dimethylphenyl)-1-(5-nitrofuran-2-yl)methanimine (specific inhibitor, 93.82% inhibition at 0.1 mM); Escherichia coli [Sharma 2015]
- (E)-N-(2-fluoro-5-nitrophenyl)-1-(5-nitrofuran-2-yl)methanimine; Haemophilus influenzae [Sharma 2015]
- (E)-N-(2-fluoro-5-nitrophenyl)-1-(5-nitrofuran-2-yl)methanimine (specific inhibitor, 97.47% inhibition at 0.1 mM); Escherichia coli [Sharma 2015]
- 1-(2-[[([5-[(3-carboxypropanoyl)amino]-2,4-dimethoxyphenyl]sulfonyl)amino]methyl]phenyl)piperidine-4-carboxylic acid; Escherichia coli, Haemophilus influenzae, Staphylococcus aureus, Streptococcus pneumoniae [Green 2012]
- 1-[2,4-dimethoxy-5-(10H-phenoxazin-10-ylsulfonyl)phenylamino]-2-(-4-pyridyl)-1-ethanone (commercial inhibitor); Escherichia coli, Haemophilus influenzae [Sharma 2016c]
- 1-[2,4-dimethoxy-5-(10H-phenoxazin-10-ylsulfonyl)phenylamino]-2-(4-pyridyl)-1-ethanone; Escherichia coli [Sharma 2015, Mehra 2014, Sharma 2016a]
- 1-butyl-2-[(E)-2-(5-nitrofuran-2-yl)ethenyl]-1H-benzimidazole (unspecific inhibitor, 84.26% inhibition at 0.1 mM); Escherichia coli [Sharma 2015]
- 2'-[[([5-[(3-carboxypropanoyl)amino]-2,4-dimethoxyphenyl]sulfonyl)amino]methyl]biphenyl-4-carboxylic acid; Escherichia coli, Haemophilus influenzae, Staphylococcus aureus, Streptococcus pneumoniae [Green 2012]
- 2-(2-cyanopyridin-4-yl)-N-[2,4-dimethoxy-5-(1,2,3,4-tetrahydroquinolin-2-ylsulfonyl)phenyl]acetamide; Escherichia coli, Haemophilus influenzae, Streptococcus pneumoniae [Stokes 2012]
- 2-([2,4-dimethoxy-5-[(2-methyl-3,4-dihydroquinolin-1(2H)-yl)sulfonyl]phenyl]amino)-2-oxoethyl acetate; Escherichia coli, Haemophilus influenzae, Staphylococcus aureus, Streptococcus pneumoniae [Green 2012]
- 2-amino-2,3-dideoxy-3-fluoro-alpha-D-glucopyranosyl phosphate; Mycobacterium tuberculosis [Li 2011]
- 2-nitro-5-thiocyanatobenzoic acid (0.5 mM, 5% residual activity); Yersinia pestis [Patin 2015]
- 2-Nitro-5-thiocyanobenzoic acid; Escherichia coli [Mengin-Lecreulx 1994, Pompeo 1998]
- 3-[(2,4-dimethoxyphenyl)amino]-4-phenylcyclobut-3-ene-1,2-dione (40.0% inhibition at 0.1 mM); Escherichia coli [Mehra 2014]
- 3-fluoro-N-[1-(2-methylpropanoyl)-1,2,3,4-tetrahydroquinolin-6-yl]benzene-1-sulfonamide; Haemophilus influenzae [Sharma 2016b]
- 3-fluoro-N-[1-(2-methylpropanoyl)-1,2,3,4-tetrahydroquinolin-6-yl]benzene-1-sulfonamide (0.1 mM, 82.87% inhibition, competitive inhibition versus acetyl-CoA, uncompetitive inhibition versus glucose 1-phosphate); Escherichia coli [Sharma 2016b]
- 3-fluoro-N-[1-(2-methylpropanoyl)-1,2,3,4-tetrahydroquinolin-6-yl]benzenesulfonamide; Haemophilus influenzae [Sharma 2015]
- 3-fluoro-N-[1-(2-methylpropanoyl)-1,2,3,4-tetrahydroquinolin-6-yl]benzenesulfonamide (0.1 mM, 83% inhibition of acetyltransferase activity of GlmU; 82.9% inhibition at 0.1 mM); Escherichia coli [Mehra 2014]
- 3-fluoro-N-[1-(2-methylpropanoyl)-1,2,3,4-tetrahydroquinolin-6-yl]benzenesulfonamide (specific inhibitor, 82.87% inhibition at 0.1 mM); Escherichia coli [Sharma 2015]
- 3-hydrazinylquinoline-2-thiol; Haemophilus influenzae [Sharma 2015, Sharma 2016b]
- 3-hydrazinylquinoline-2-thiol (0.1 mM, 92.68% inhibition, competitive inhibition versus acetyl-CoA, uncompetitive inhibition versus glucose 1-phosphate); Escherichia coli [Sharma 2016b]
- 3-hydrazinylquinoline-2-thiol (93% inhibition at 0.1 mM, competitive with AcCoA and uncompetitive with alpha-D-glucosamine 1-phosphate. Antibacterial activity of the compound corelates with GlmU inhibition; specific inhibitor, 92.68% inhibition at 0.1 mM); Escherichia coli [Sharma 2015]
- 4-(4-(benzyloxy)benzylidene)-2-(naphthalen-1-yl)oxazol-5(4H)-one (i.e. Oxa33, syntesis of a specific GlmU inhibitor, molecular docking study, the inhibitor binds to an allosteric site of the uridyltransferase domain., overview. Oxa33 fails to inhibit cell growth even at concentrations as high as 0.150 mM); Mycobacterium tuberculosis [Soni 2015]
- 4-([2,4-dimethoxy-5-[(2-methyl-3,4-dihydroquinolin-1(2H)-yl)sulfonyl]phenyl]amino)-4-oxobutanoic acid; Escherichia coli, Haemophilus influenzae, Staphylococcus aureus, Streptococcus pneumoniae [Green 2012]
- 4-([2,4-dimethoxy-5-[naphthalen-2-yl(phenyl)sulfamoyl]phenyl]amino)-4-oxobutanoic acid; Escherichia coli, Haemophilus influenzae, Streptococcus pneumoniae [Stokes 2012]
- 4-([4-hydroxy-2-methoxy-5-[(2-methyl-3,4-dihydroquinolin-1(2H)-yl)sulfonyl]phenyl]amino)-4-oxobutanoic acid; Escherichia coli, Haemophilus influenzae, Staphylococcus aureus, Streptococcus pneumoniae [Buurman 2011]
- 4-([5-[(4-aminophenyl)(phenyl)sulfamoyl]-2,4-dimethoxyphenyl]amino)-4-oxobutanoic acid; Escherichia coli, Haemophilus influenzae, Streptococcus pneumoniae, Staphylococcus aureus [Stokes 2012, Buurman 2011]
- 4-([5-[bis(4-methylphenyl)sulfamoyl]-2,4-dimethoxyphenyl]amino)-4-oxobutanoic acid; Escherichia coli, Haemophilus influenzae, Streptococcus pneumoniae [Stokes 2012]
- 4-[(2,4-dimethoxy-5-[[2-(piperidin-1-yl)benzyl]sulfamoyl]phenyl)amino]-4-oxobutanoic acid; Escherichia coli, Haemophilus influenzae, Staphylococcus aureus, Streptococcus pneumoniae [Green 2012]
- 4-[(5-[[2-(4-[[(carboxyacetyl)oxy]methyl]piperidin-1-yl)benzyl]sulfamoyl]-2,4-dimethoxyphenyl)amino]-4-oxobutanoic acid; Escherichia coli, Haemophilus influenzae, Staphylococcus aureus, Streptococcus pneumoniae [Green 2012]
- 4-[2-([2,4-dimethoxy-5-[(2-methyl-3,4-dihydroquinolin-1(2H)-yl)sulfonyl]phenyl]amino)-2-oxoethoxy]benzoic acid; Escherichia coli, Haemophilus influenzae, Staphylococcus aureus, Streptococcus pneumoniae [Green 2012]
- 4-[[(2,6-dimethoxybenzoyl)oxy]imino]cyclohexa-2,5-dien-1-one (competitive versus acetyl-CoA, noncompetitive versus alpha-D-glucosamine 1-phosphate, specificly inhibits GlmU acetyltransferase activity and also exhibits whole cell activity against drug susceptible as well as drug resistant Mycobacterium tuberculosis. The compound also exhibits increased anti-tuberculois activity when tested in combination with rifampicin, isoniazid and ethambutol; specific inhibition of acetyltransferase activity, competitive with respect to acetyl-CoA. Compound also exhibits whole cell activity against drug susceptible as well as drug resistant Mycobacterium tuberculosis and increased anti-TB activity when tested in combination with rifampicin, isoniazid and ethambutol); Mycobacterium tuberculosis [Rani 2015]
- 4-[[2,4-dimethoxy-5-(10H-phenothiazin-10-ylsulfonyl)phenyl]amino]-4-oxobutanoic acid; Escherichia coli, Haemophilus influenzae, Streptococcus pneumoniae [Stokes 2012]
- 4-[[2,4-dimethoxy-5-(10H-phenoxazin-10-ylsulfonyl)phenyl]amino]-4-oxobutanoic acid; Escherichia coli, Haemophilus influenzae, Streptococcus pneumoniae, Staphylococcus aureus [Stokes 2012, Buurman 2011, Mehra 2014]
- 4-[[2,4-dimethoxy-5-(10H-phenoxazin-10-ylsulfonyl)phenyl]amino]-4-oxobutanoic acid (substrate inhibition, competitive versus N-[2,4-dimethoxy-5-[(2-methyl-3,4-dihydroquinolin-1(2H)-yl)sulfonyl]phenyl]acetamide); Haemophilus influenzae [Buurman 2011]
- 4-[[4-hydroxy-2-methoxy-5-(1,2,3,4-tetrahydroquinolin-2-ylsulfonyl)phenyl]amino]-4-oxobutanoic acid; Escherichia coli, Haemophilus influenzae, Streptococcus pneumoniae [Stokes 2012]
- 4-[[5-([2-[4-(carboxymethyl)piperidin-1-yl]benzyl]sulfamoyl)-2,4-dimethoxyphenyl]amino]-4-oxobutanoic acid; Escherichia coli, Haemophilus influenzae, Staphylococcus aureus, Streptococcus pneumoniae [Green 2012]
- 4-[[5-([2-[4-(hydroxymethyl)piperidin-1-yl]benzyl]sulfamoyl)-2,4-dimethoxyphenyl]amino]-4-oxobutanoic acid; Escherichia coli, Haemophilus influenzae, Staphylococcus aureus, Streptococcus pneumoniae [Green 2012]
- 4-[[5-(dibenzo[b,f][1,4]oxazepin-10(11H)-ylsulfonyl)-2,4-dimethoxyphenyl]amino]-4-oxobutanoic acid; Escherichia coli, Haemophilus influenzae, Streptococcus pneumoniae [Stokes 2012]
- 4-[[5-(diphenylsulfamoyl)-2,4-dimethoxyphenyl]amino]-4-oxobutanoic acid; Escherichia coli [Stokes 2012]
- 4-[[5-(diphenylsulfamoyl)-2,4-dimethoxyphenyl]amino]-4-oxobutanoic acid (pH and temperature not specified in the publication); Haemophilus influenzae, Streptococcus pneumoniae [Stokes 2012]
- 5,5'-dithiobis-(2-nitrobenzoic acid) (0.1 mM, 33% residual activity); Yersinia pestis [Patin 2015]
- 5,7-dichloro-2-hydrazinylquinolin-8-ol; Haemophilus influenzae [Sharma 2015, Sharma 2016b]
- 5,7-dichloro-2-hydrazinylquinolin-8-ol (0.1 mM, 98.25% inhibition, competitive inhibition versus acetyl-CoA, uncompetitive inhibition versus glucose 1-phosphate); Escherichia coli [Sharma 2016b]
- 5,7-dichloro-2-hydrazinylquinolin-8-ol (98% inhibition at 0.1 mM, competitive with AcCoA and uncompetitive with alpha-D-glucosamine 1-phosphate. Antibacterial activity of the compound corelates with GlmU inhibition; specific inhibitor, 98.25% inhibition at 0.1 mM); Escherichia coli [Sharma 2015]
- 5-(1,2-oxazol-5-yl)-N-(pyridin-3-ylmethyl)furan-2-sulfonamide (44.7% inhibition at 0.1 mM); Escherichia coli [Mehra 2014]
- 6-chloro-N-[3-(methylsulfanyl)phenyl]-3-oxo-3,4-dihydro-2H-1,4-benzoxazine-7-sulfonamide; Haemophilus influenzae [Sharma 2016b]
- 6-chloro-N-[3-(methylsulfanyl)phenyl]-3-oxo-3,4-dihydro-2H-1,4-benzoxazine-7-sulfonamide (0.1 mM, 68.69% inhibition, competitive inhibition versus acetyl-CoA, uncompetitive inhibition versus glucose 1-phosphate); Escherichia coli [Sharma 2016b]
- 6-chloro-N-[3-(methylsulfanyl)phenyl]-3-oxo-3,4-dihydro-2H-1,4-benzoxazine-7-sulfonamide (0.1 mM, 69% inhibition of acetyltransferase activity of GlmU. Molecular dynamics simulation and binding site analysis; 68.7% inhibition at 0.1 mM); Escherichia coli [Mehra 2014]
- 6-chloro-N-[3-(methylsulfanyl)phenyl]-3-oxo-3,4-dihydro-2H-1,4-benzoxazine-7-sulfonamide (unspecific inhibitor, 68.69% inhibition at 0.1 mM); Escherichia coli [Sharma 2015]
- [2-([2,4-dimethoxy-5-[(2-methyl-3,4-dihydroquinolin-1(2H)-yl)sulfonyl]phenyl]amino)-2-oxoethoxy]acetic acid; Escherichia coli, Haemophilus influenzae, Staphylococcus aureus, Streptococcus pneumoniae [Green 2012]
- [4-fluoro-3-[(E)-([5-[hydroxy(oxo)azaniumyl]furan-2-yl]methylidene)amino]phenyl](hydroxy)oxoammonium; Haemophilus influenzae [Sharma 2016b]
- [4-fluoro-3-[(E)-([5-[hydroxy(oxo)azaniumyl]furan-2-yl]methylidene)amino]phenyl](hydroxy)oxoammonium (0.1 mM, 97.47% inhibition, competitive inhibition versus acetyl-CoA, uncompetitive inhibition versus glucose 1-phosphate); Escherichia coli [Sharma 2016b]
- [5-[(E)-2-(1-butyl-1H-benzimidazol-2-yl)ethenyl]furan-2-yl](hydroxy)oxoammonium; Haemophilus influenzae [Sharma 2016b]
- [5-[(E)-2-(1-butyl-1H-benzimidazol-2-yl)ethenyl]furan-2-yl](hydroxy)oxoammonium (0.1 mM, 84.26% inhibition, competitive inhibition versus acetyl-CoA, uncompetitive inhibition versus glucose 1-phosphate); Escherichia coli [Sharma 2016b]
- [[2-([2,4-dimethoxy-5-[(2-methyl-3,4-dihydroquinolin-1(2H)-yl)sulfonyl]phenyl]amino)-2-oxoethyl]sulfanyl]acetic acid; Escherichia coli, Haemophilus influenzae, Staphylococcus aureus, Streptococcus pneumoniae [Green 2012]
- alpha-D-glucosamine 1-phosphate (substrate inhibition, competitive versus N-[2,4-dimethoxy-5-[(2-methyl-3,4-dihydroquinolin-1(2H)-yl)sulfonyl]phenyl]acetamide); Haemophilus influenzae [Buurman 2011]
- butanoyl-CoA; Mycobacterium tuberculosis [Craggs 2018]
- Ca2+ (2 mM, inhibits D-glucosamine-1-phosphate N-acetyltransferase activity); Sulfurisphaera tokodaii [Zhang 2010]
- Co2+ (2 mM, inhibits D-glucosamine-1-phosphate N-acetyltransferase activity); Sulfurisphaera tokodaii [Zhang 2010]
- CoA; Mycobacterium tuberculosis [Craggs 2018]
- crotonyl-CoA; Mycobacterium tuberculosis [Craggs 2018]
- D-galactosamine 1-phosphate; Mycobacterium tuberculosis [Craggs 2018]
- D-glucosamine 6-phosphate; Mycobacterium tuberculosis [Craggs 2018]
- D-glucose 1-phosphate; Mycobacterium tuberculosis [Craggs 2018]
- dicumarol (uncompetitively inhibits acetyl CoA and shows mixed-type inhibition for glucosamine-1-phosphate. Dicumarol also exhibits inhibitory effects on several clinically sensitive Mycobacterium tuberculosis strains and drug-resistant strains, with a range of MIC value of 6.25 to more than 100 mg/ml. Dicumarol increases the sensitivity of anti-tuberculosis drugs (isoniazid and rifampicin) when dicumarol is present at a low concentration); Mycobacterium tuberculosis [Han 2019]
- DTNB; Escherichia coli [Mengin-Lecreulx 1994, Pompeo 1998]
- EDTA; Escherichia coli, Mycobacterium tuberculosis [Sharma 2016a, Rani 2015]
- ethyl (2-[(Z)-[2-(ethylsulfanyl)-5-oxo-1,3-thiazol-4(5H)-ylidene]methyl]phenoxy)acetate (45.3% inhibition at 0.1 mM); Escherichia coli [Mehra 2014]
- ethyl-CoA; Mycobacterium tuberculosis [Craggs 2018]
- iodoacetamide; Escherichia coli [Pompeo 1998]
- isobutanoyl-CoA; Mycobacterium tuberculosis [Craggs 2018]
- malonyl-CoA; Mycobacterium tuberculosis [Craggs 2018]
- methyl 2-[([[5-(acetylamino)-2,4-dimethoxyphenyl]sulfonyl]amino)methyl]benzoate; Escherichia coli, Haemophilus influenzae, Staphylococcus aureus, Streptococcus pneumoniae [Green 2012]
- Mg2+ (2 mM, inhibits D-glucosamine-1-phosphate N-acetyltransferase activity); Sulfurisphaera tokodaii [Zhang 2010]
- Mn2+ (2 mM, inhibits D-glucosamine-1-phosphate N-acetyltransferase activity); Sulfurisphaera tokodaii [Zhang 2010]
- N-(2,4-dimethoxy-5-[[2-(piperidin-1-yl)benzyl]sulfamoyl]phenyl)acetamide; Escherichia coli, Haemophilus influenzae, Staphylococcus aureus, Streptococcus pneumoniae [Green 2012]
- N-(2,5-dimethoxyphenyl)-N-(phenylsulfonyl)glycine (42.01% inhibition at 0.1 mM); Escherichia coli [Mehra 2014]
- N-(3-chlorophenyl)-2-methoxy-5-(2-methyl-1,3-oxazol-5-yl)benzenesulfonamide (406% inhibition at 0.1 mM); Escherichia coli [Mehra 2014]
- N-(5-chloro-2-methoxyphenyl)-N-(phenylsulfonyl)glycine (45.15% inhibition at 0.1 mM); Escherichia coli [Mehra 2014]
- N-([2,4-dimethoxy-5-[(2-methyl-3,4-dihydroquinolin-1(2H)-yl)sulfonyl]phenyl]carbamothioyl)glycine; Escherichia coli, Haemophilus influenzae, Staphylococcus aureus, Streptococcus pneumoniae [Green 2012]
- N-([2,4-dimethoxy-5-[(2-methyl-3,4-dihydroquinolin-1(2H)-yl)sulfonyl]phenyl]carbamoyl)glycine; Escherichia coli, Haemophilus influenzae, Staphylococcus aureus, Streptococcus pneumoniae [Green 2012]
- N-[2,4-dimethoxy-5-(1,2,3,4-tetrahydroquinolin-2-ylsulfonyl)phenyl]-2-(2-fluoropyridin-4-yl)acetamide; Escherichia coli, Haemophilus influenzae, Streptococcus pneumoniae [Stokes 2012]
- N-[2,4-dimethoxy-5-(1,2,3,4-tetrahydroquinolin-2-ylsulfonyl)phenyl]-3-(2H-tetrazol-5-yl)propanamide; Escherichia coli, Haemophilus influenzae, Streptococcus pneumoniae [Stokes 2012]
- N-[2,4-dimethoxy-5-(10H-phenoxazin-10-ylsulfonyl)phenyl]-2-(pyridin-4-yl)acetamide; Escherichia coli [Sharma 2015]
- N-[2,4-dimethoxy-5-(10H-phenoxazine-10-sulfonyl)phenyl]-2-(pyridin-4-yl)acetamide; Escherichia coli, Haemophilus influenzae [Sharma 2016b]
- N-[2,4-dimethoxy-5-(phenylsulfamoyl)phenyl]acetamide; Escherichia coli, Haemophilus influenzae, Staphylococcus aureus, Streptococcus pneumoniae [Green 2012]
- N-[2,4-dimethoxy-5-(piperidin-1-ylsulfonyl)phenyl]acetamide; Escherichia coli, Haemophilus influenzae, Staphylococcus aureus, Streptococcus pneumoniae [Green 2012]
- N-[2,4-dimethoxy-5-[(2-methoxybenzyl)sulfamoyl]phenyl]acetamide; Escherichia coli, Haemophilus influenzae, Staphylococcus aureus, Streptococcus pneumoniae [Green 2012]
- N-[2,4-dimethoxy-5-[(2-methyl-2,3-dihydro-1H-indol-1-yl)sulfonyl]phenyl]acetamide (the inhibitor binds at the C-terminal domain of GlmU engaging the A, B and C subunits of the trimer); Escherichia coli, Haemophilus influenzae, Staphylococcus aureus, Streptococcus pneumoniae [Green 2012]
- N-[2,4-dimethoxy-5-[(2-methyl-3,4-dihydroquinolin-1(2H)-yl)sulfonyl]phenyl]-2-(pyridin-4-ylsulfanyl)acetamide; Escherichia coli, Haemophilus influenzae, Staphylococcus aureus, Streptococcus pneumoniae [Green 2012]
- N-[2,4-dimethoxy-5-[(2-methyl-3,4-dihydroquinolin-1(2H)-yl)sulfonyl]phenyl]acetamide; Escherichia coli, Haemophilus influenzae, Staphylococcus aureus, Streptococcus pneumoniae [Green 2012, Buurman 2011]
- N-[2,4-dimethoxy-5-[(2-methyl-3,4-dihydroquinolin-1(2H)-yl)sulfonyl]phenyl]benzamide; Escherichia coli, Haemophilus influenzae, Staphylococcus aureus, Streptococcus pneumoniae [Green 2012]
- N-[2,4-dimethoxy-5-[(2-methyl-3,4-dihydroquinolin-1(2H)-yl)sulfonyl]phenyl]methanesulfonamide; Escherichia coli, Haemophilus influenzae, Staphylococcus aureus, Streptococcus pneumoniae [Green 2012]
- N-[2,4-dimethoxy-5-[(2-methylpyrrolidin-1-yl)sulfonyl]phenyl]acetamide; Escherichia coli, Haemophilus influenzae, Staphylococcus aureus, Streptococcus pneumoniae [Green 2012]
- N-[2,4-dimethoxy-5-[(3-methylphenyl)sulfamoyl]phenyl]acetamide; Escherichia coli, Haemophilus influenzae, Staphylococcus aureus, Streptococcus pneumoniae [Green 2012]
- N-[2,4-dimethoxy-5-[(4-methylphenyl)sulfamoyl]phenyl]acetamide; Escherichia coli, Haemophilus influenzae, Staphylococcus aureus, Streptococcus pneumoniae [Green 2012]
- N-[2,4-dimethoxy-5-[methyl(phenyl)sulfamoyl]phenyl]acetamide; Escherichia coli, Haemophilus influenzae, Staphylococcus aureus, Streptococcus pneumoniae [Green 2012, Buurman 2011]
- N-[2,4-dimethoxy-5-[phenyl(propan-2-yl)sulfamoyl]phenyl]acetamide; Escherichia coli, Haemophilus influenzae, Staphylococcus aureus, Streptococcus pneumoniae [Green 2012]
- N-[5-([2-[4-(hydroxymethyl)piperidin-1-yl]benzyl]sulfamoyl)-2,4-dimethoxyphenyl]acetamide; Escherichia coli, Haemophilus influenzae, Staphylococcus aureus, Streptococcus pneumoniae [Green 2012]
- N-[5-(acridin-10(9H)-ylsulfonyl)-2,4-dimethoxyphenyl]-2-(2-fluoropyridin-4-yl)acetamide; Escherichia coli, Haemophilus influenzae, Streptococcus pneumoniae [Stokes 2012]
- N-[5-(acridin-10(9H)-ylsulfonyl)-2,4-dimethoxyphenyl]-2-(pyridin-4-yl)acetamide; Escherichia coli, Haemophilus influenzae, Streptococcus pneumoniae [Stokes 2012]
- N-[5-(dimethylsulfamoyl)-2,4-dimethoxyphenyl]acetamide; Escherichia coli, Haemophilus influenzae, Staphylococcus aureus, Streptococcus pneumoniae [Green 2012]
- N-[5-[(1,3-benzodioxol-5-ylmethyl)sulfamoyl]-2,4-dimethoxyphenyl]acetamide; Escherichia coli, Haemophilus influenzae, Staphylococcus aureus, Streptococcus pneumoniae [Green 2012]
- N-[5-[(2-bromobenzyl)sulfamoyl]-2,4-dimethoxyphenyl]acetamide; Escherichia coli, Haemophilus influenzae, Staphylococcus aureus, Streptococcus pneumoniae [Green 2012]
- N-[5-[(2-fluorophenyl)sulfamoyl]-2,4-dimethoxyphenyl]acetamide; Escherichia coli, Haemophilus influenzae, Staphylococcus aureus, Streptococcus pneumoniae [Green 2012]
- N-[5-[(3-fluorophenyl)sulfamoyl]-2,4-dimethoxyphenyl]acetamide; Escherichia coli, Haemophilus influenzae, Staphylococcus aureus, Streptococcus pneumoniae [Green 2012]
- N-[5-[(4-fluorophenyl)sulfamoyl]-2,4-dimethoxyphenyl]acetamide; Escherichia coli, Haemophilus influenzae, Staphylococcus aureus, Streptococcus pneumoniae [Green 2012]
- N-[5-[butyl(propan-2-yl)sulfamoyl]-2,4-dimethoxyphenyl]acetamide; Escherichia coli, Haemophilus influenzae, Staphylococcus aureus, Streptococcus pneumoniae [Green 2012]
- N-[5-[ethyl(2-methylphenyl)sulfamoyl]-2,4-dimethoxyphenyl]acetamide; Escherichia coli, Haemophilus influenzae, Staphylococcus aureus, Streptococcus pneumoniae [Green 2012]
- N-acetylglucosamine-1-phosphate (acetyltransferase activity inhibited by its reaction product); Escherichia coli [Mengin-Lecreulx 1994]
- N-ethylmaleimide; Escherichia coli [Pompeo 1998]
- p-hydroxymercuribenzoate; Escherichia coli [Pompeo 1998]
- terreic acid (isolated from Aspergillus terreus, inhibits the acetyltransferase activity of Escherichia coli GlmU. The inhibition mode is competitive with acetyl-CoA and uncompetitive with alpha-D-glucosamine 1-phosphate. Terreic acid is cytotoxic against Escherichia coli strain ATCC 25922 and inhibit growth of biofilms. Molecular docking and binding structure, and cytotoxic effects, overview; isolated from Aspergillus terreus, inhibits the acetyltransferase domain. Terreic acid is competitive with acetyl-CoA and uncompetitive with alpha-D-glucosamine 1-phosphate and exhibits concentration-dependent killing of Escherichia coli ATCC 25922 up to 4-times minimum inhibitory concentration and inhibits the growth of biofilms generated by Escherichia coli); Escherichia coli [Sharma 2016a]
- terreic acid (terreic acid inhibits the glucosamine-1-phosphate-acetyltransferase activity of the bifunctional enzyme. Mode of inhibition studies reveal that terreic acid is competitive with AcCoA and uncompetitive with GlcN-1-phosphate. It also exhibits concentration-dependent killing of Escherichia coli strain ATCC 25922 and inhibits the growth of biofilms generated by Escherichia coli. GlmU acetyltransferase is a molecular target of terreic acid, resulting in its antibacterial activity. Terreic acid is isolated from Aspergillus terreus strain MRCJ-356. Molecular modeling); Haemophilus influenzae [Sharma 2016c]
- terreic acid (terreic acid inhibits the glucosamine-1-phosphate-acetyltransferase activity of the bifunctional enzyme. Mode of inhibition studies reveal that terreic acid is competitive with AcCoA and uncompetitive with GlcN-1-phosphate. It also exhibits concentration-dependent killing of Escherichia coli strain ATCC 25922 and inhibits the growth of biofilms generated by Escherichia coli. GlmU acetyltransferase is a molecular target of terreic acid, resulting in its antibacterial activity. Terreic acid is isolated from Aspergillus terreus strain MRCJ-356. Molecular modeling, MIC value); Escherichia coli [Sharma 2016c]
- UDP-MurNAc (1 mM, relative enzyme activity 2%); Escherichia coli [Mengin-Lecreulx 1994]
- Zn2+ (2 mM, inhibits D-glucosamine-1-phosphate N-acetyltransferase activity); Sulfurisphaera tokodaii [Zhang 2010]

References:
[Mengin-Lecreulx 1994] Mengin-Lecreulx, D.; van Heijenoort, J. Copurification of glucosamine-1-phosphate acetyltransferase and N-acetylglucosamine-1-phosphate uridyltransferase activities of Escherichia coli: characterization of the glmU gene product as a bifunctional enzyme catalyzing two subsequent steps in the pathway for UDP-N-acetylglucosamine synthesis (1994), J. Bacteriol., 176, 5788-5795.
[Pompeo 1998] Pompeo, F.; Van Heijenoort, J.; Mengin-Lecreulx, D. Probing the role of cysteine residues in glucosamine-1-phosphate acetyltransferase activity of the bifunctional GlmU protein from Escherichia coli: site-directed mutagenesis and characterization of the mutant enzymes (1998), J. Bacteriol., 180, 4799-4803.
[Zhang 2009] Zhang, Z.; Bulloch, E.M.; Bunker, R.D.; Baker, E.N.; Squire, C.J. Structure and function of GlmU from Mycobacterium tuberculosis (2009), Acta Crystallogr. Sect. D, 65, 275-283.
[Green 2012] Green, O.M.; McKenzie, A.R.; Shapiro, A.B.; Otterbein, L.; Ni, H.; Patten, A.; Stokes, S.; Albert, R.; Kawatkar, S.; Breed, J. Inhibitors of acetyltransferase domain of N-acetylglucosamine-1-phosphate-uridyltransferase/glucosamine-1-phosphate-acetyltransferase (GlmU). Part 1: Hit to lead evaluation of a novel arylsulfonamide series (2012), Bioorg. Med. Chem. Lett., 22, 1510-1519.
[Stokes 2012] Stokes, S.S.; Albert, R.; Buurman, E.T.; Andrews, B.; Shapiro, A.B.; Green, O.M.; McKenzie, A.R.; Otterbein, L.R. Inhibitors of the acetyltransferase domain of N-acetylglucosamine-1-phosphate-uridylyltransferase/glucosamine-1-phosphate-acetyltransferase (GlmU). Part 2: Optimization of physical properties leading to antibacterial aryl sulfonamides (2012), Bioorg. Med. Chem. Lett., 22, 7019-7023.
[Li 2011] Li, Y.; Zhou, Y.; Ma, Y.; Li, X. Design and synthesis of novel cell wall inhibitors of Mycobacterium tuberculosis GlmM and GlmU (2011), Carbohydr. Res., 346, 1714-1720.
[Buurman 2011] Buurman, E.T.; Andrews, B.; Gao, N.; Hu, J.; Keating, T.A.; Lahiri, S.; Otterbein, L.R.; Patten, A.D.; Stokes, S.S.; Shapiro, A.B. In vitro validation of acetyltransferase activity of GlmU as an antibacterial target in Haemophilus influenzae (2011), J. Biol. Chem., 286, 40734-40742.
[Jagtap 2012] Jagtap, P.K.; Soni, V.; Vithani, N.; Jhingan, G.D.; Bais, V.S.; Nandicoori, V.K.; Prakash, B. Substrate bound crystal structures reveal features unique to Mycobacterium tuberculosis N-acetyl-glucosamine-1-phosphate uridyltransferase and a catalytic mechanism for acetyltransfer (2012), J. Biol. Chem., 287, 39524-39537.
[Singh 2012] Singh, V.K.; Das, K.; Seshadri, K. Kinetic modelling of GlmU reactions - prioritization of reaction for therapeutic application (2012), PLoS ONE, 7, e43969.
[Zhang 2010] Zhang, Z.; Akutsu, J.; Kawarabayasi, Y. Identification of novel acetyltransferase activity on the thermostable protein ST0452 from Sulfolobus tokodaii strain 7 (2010), J. Bacteriol., 192, 3287-3293.
[Zhang 2015] Zhang, Z.; Shimizu, Y.; Kawarabayasi, Y. Characterization of the amino acid residues mediating the unique amino-sugar-1-phosphate acetyltransferase activity of the archaeal ST0452 protein (2015), Extremophiles, 19, 417-427.
[Sharma 2015] Sharma, R.; Rani, C.; Mehra, R.; Nargotra, A.; Chib, R.; Rajput, V.; Kumar, S.; Singh, S.; Sharma, P.; Khan, I. Identification and characterization of novel small molecule inhibitors of the acetyltransferase activity of Escherichia coli N-acetylglucosamine-1-phosphate-uridyltransferase/glucosamine-1-phosphate-acetyltransferase (GlmU) (2015), Appl. Microbiol. Biotechnol., 100, 3071-3085.
[Patin 2015] Patin, D.; Bayliss, M.; Mengin-Lecreulx, D.; Oyston, P.; Blanot, D. Purification and biochemical characterisation of GlmU from Yersinia pestis (2015), Arch. Microbiol., 197, 371-378.
[Mehra 2014] Mehra, R.; Sharma, R.; Khan, I.; Nargotra, A. Identification and optimization of Escherichia coli GlmU inhibitors: An in silico approach with validation thereof (2014), Eur. J. Med. Chem., 92, 78-90.
[Sharma 2016a] Sharma, R.; Lambu, M.R.; Jamwal, U.; Rani, C.; Chib, R.; Wazir, P.; Mukherjee, D.; Chaubey, A.; Khan, I.A. Escherichia coli N-acetylglucosamine-1-phosphate-uridyltransferase/glucosamine-1-phosphate-acetyltransferase (GlmU) inhibitory activity of terreic acid isolated from Aspergillus terreus (2016), J. Biomol. Screen., 21, 342-353.
[Soni 2015] Soni, V.; Upadhayay, S.; Suryadevara, P.; Samla, G.; Singh, A.; Yogeeswari, P.; Sriram, D.; Nandicoori, V.K. Depletion of M. tuberculosis GlmU from infected murine lungs effects the clearance of the pathogen (2015), PLoS Pathog., 11, e1005235.
[Rani 2015] Rani, C.; Mehra, R.; Sharma, R.; Chib, R.; Wazir, P.; Nargotra, A.; Khan, I.A. High-throughput screen identifies small molecule inhibitors targeting acetyltransferase activity of Mycobacterium tuberculosis GlmU (2015), Tuberculosis, 95, 664-677.
[Sharma 2016b] Sharma, R.; Rani, C.; Mehra, R.; Nargotra, A.; Chib, R.; Rajput, V.; Kumar, S.; Singh, S.; Sharma, P.; Khan, I. Identification and characterization of novel small molecule inhibitors of the acetyltransferase activity of Escherichia coli N-acetylglucosamine-1-phosphate-uridyltransferase/glucosamine-1-phosphate-acetyltransferase (GlmU) (2016), Appl. Microbiol. Biotechnol., 100, 3071-3085 .
[Craggs 2018] Craggs, P.D.; Mouilleron, S.; Rejzek, M.; de Chiara, C.; Young, R.J.; Field, R.A.; Argyrou, A.; de Carvalho, L.P.S. The Mechanism of acetyl transfer catalyzed by Mycobacterium tuberculosis GlmU (2018), Biochemistry, 57, 3387-3401 .
[Han 2019] Han, X.; Chen, C.; Yan, Q.; Jia, L.; Taj, A.; Ma, Y. Action of dicumarol on glucosamine-1-phosphate acetyltransferase of GlmU and Mycobacterium tuberculosis (2019), Front. Microbiol., 10, 1799 .
[Sharma 2016c] Sharma, R.; Lambu, M.R.; Jamwal, U.; Rani, C.; Chib, R.; Wazir, P.; Mukherjee, D.; Chaubey, A.; Khan, I.A. Escherichia coli N-acetylglucosamine-1-phosphate-uridyltransferase/glucosamine-1-phosphate-acetyltransferase (GlmU) inhibitory activity of terreic acid isolated from Aspergillus terreus (2016), J. Biomol. Screen., 21, 342-353 .